The Transmembrane Apical Trachael Tube Apnoia (Apn) Family (TC 9.B.326)
============================================================

Transporter Classification Database family. Class 9: Incompletely Characterized Transport Systems; subclass 9.B: Putative transport proteins.

The Transmembrane Apical Trachael Tube Apnoia (Apn) Family Most organs of multicellular organisms are built from epithelial tubes. To exert their functions, tubes rely on apico-basal polarity, on junctions, which form a barrier to separate the inside from the outside, and on a proper lumen, required for gas or liquid transport. Skouloudaki et al. 2019 identified apnoia (apn), a novel Drosophila gene required for tracheal tube elongation and lumen stability at larval stages. Larvae lacking Apn show abnormal tracheal inflation and twisted airway tubes, but no obvious defects in early steps of tracheal maturation. apn encodes a transmembrane protein of 137 aas and 4 TMSs in a 1 + 3 TMS arrangement, primarily expressed in the tracheae, which exerts its function by controlling the localization of Crumbs (Crb, P10040, 2,164 aas and 1 TMS with a large extracellular domain), an evolutionarily conserved apical determinant. Apn physically interacts with Crb to control its localization and maintenance at the apical membrane of developing airways. In apn mutant tracheal cells, Crb fails to localize apically and is trapped in retromer-positive vesicles. Consistent with the role of Crb in apical membrane growth, RNAi-mediated knockdown of Crb results in decreased apical surface growth of tracheal cells and impaired axial elongation of the dorsal trunk. Skouloudaki et al. 2019 concluded that Apn is a novel regulator of tracheal tube expansion in larval tracheae, the function of which is mediated by Crb.